# POR
Organism: Homo sapiens

Complexes listed under this subunit:
POR x2 [PDB; PDB:3qe2, PDB:5fa6, PDB:5emn, PDB:3qfc, PDB:3qfr]